A drug

Properties:
- Component: Nitrous oxide, Oxygen

Efficacy:
- Anesthetic (inhalation)

Class:
- Neuropsychiatric agent
- DG02030  Anesthetics
- DG02027  General anesthetics
- DG02028  Inhalational anaesthetics

This drug is Nitrous oxide and oxygen.
KEGG drug D03841
Also called: Anesoxyn (TN)

Classification:
- Anatomical Therapeutic Chemical (ATC) classification > N NERVOUS SYSTEM > N01 ANESTHETICS > N01A ANESTHETICS, GENERAL > N01AX Other general anesthetics > N01AX63 Nitrous oxide, combinations
- Drug groups > Neuropsychiatric agent > DG02030  Anesthetics > DG02027  General anesthetics > DG02028  Inhalational anaesthetics

Comment:
- ATC code: N01AX63

Cross-references:
- PubChem: 17397927
